Pathway figure: Role of IFNB in host–pathogen interaction in Mtb infection
Paper: IFN-β: A Contentious Player in Host–Pathogen Interaction in Tuberculosis. Naveed Sabir, et al. Int J Mol Sci. 2017 Dec;18(12):2725. PMC5751326, Figure 2
Automatic matches of the figure's words to Homo sapiens gene names (unchecked): IL1B, CGAS, NLRP3, TBK1, AIM2, IRF3

Caption: Role of IFN-β in host–pathogen interaction in Mtb infection. Mtb gains access to the host cytosol and leads to mitochondrial stress and release of mtDNA. This mtDNA and some other unknown factors indicated by “?” trigger the cGAS–STING–TBK1–IRF3–IFN-β pathway. On the other hand, Mtb also induces NLRP3 and AIM2 inflammasomes resulting in IL-1β synthesis. These two pathways have opposite roles and outcomes in the host defense against Mtb. In addition to direct inhibition of IL-1β, IFN-β can also inhibit or diminish the production of IL-1β through inhibition of NLRP3 inflammasomes and the augmented induction of IL-10. Reciprocal inhibition of IFN-β has been reported through IL-1β-induced PGE2. A recent study demonstrated that AIM2 could also inhibit IFN-β induction by interfering with the STNG–TBK1 pathway []. IL-1β is recognized as beneficial for host cells with anti-mycobacterial activity while IFN-β is considered largely detrimental for host cells having pro-bacterial and replication-promoting properties.
